1,2,3-tri-(10Z)-heptadecenoylglycerol + 9-hydroxy-octadecanoate = 2,3-di-(10Z-heptadecenoyl)-sn-glycerol + 9-(10Z-heptadecenoyloxy)-octadecanoate
Rhea reaction RHEA:75019

Left side:
- 1,2,3-tri-(10Z)-heptadecenoylglycerol [1,2,3-tri-(10Z-heptadecenoyl)glycerol]: CHEBI:194143; formula C54H98O6, charge 0; SMILES CCCCCC/C=C\CCCCCCCCC(=O)OCC(COC(=O)CCCCCCCC/C=C\CCCCCC)OC(=O)CCCCCCCC/C=C\CCCCCC
- 9-hydroxy-octadecanoate [9-hydroxyoctadecanoate]: CHEBI:136286; formula C18H35O3, charge -1; SMILES CCCCCCCCCC(O)CCCCCCCC(=O)[O-]
Right side:
- 2,3-di-(10Z-heptadecenoyl)-sn-glycerol: CHEBI:228204; formula C37H68O5, charge 0; SMILES CCCCCC/C=C\CCCCCCCCC(=O)OC[C@@H](CO)OC(=O)CCCCCCCC/C=C\CCCCCC
- 9-(10Z-heptadecenoyloxy)-octadecanoate [9-[(10Z)-heptadecenoyloxy]-octadecanoate]: CHEBI:194145; formula C35H65O4, charge -1; SMILES CCCCCC/C=C\CCCCCCCCC(=O)OC(CCCCCCCCC)CCCCCCCC(=O)[O-]
Reaction SMILES (left to right): CCCCCC/C=C\CCCCCCCCC(=O)OCC(COC(=O)CCCCCCCC/C=C\CCCCCC)OC(=O)CCCCCCCC/C=C\CCCCCC.CCCCCCCCCC(O)CCCCCCCC(=O)[O-]>>CCCCCC/C=C\CCCCCCCCC(=O)OC[C@@H](CO)OC(=O)CCCCCCCC/C=C\CCCCCC.CCCCCC/C=C\CCCCCCCCC(=O)OC(CCCCCCCCC)CCCCCCCC(=O)[O-]
Status: approved, chemically balanced.
Specific form of: 9-hydroxy-octadecanoate + a triacylglycerol = 9-(acyloxy)-octadecanoate + a 2,3-diacyl-sn-glycerol (RHEA:77983)

Enzymes curated in Swiss-Prot (4 proteins, 4 organisms):
- Homo sapiens (Human): PNPLA2, Patatin-like phospholipase domain-containing protein 2 (Q96AD5; experimental; PMID:35676490)
- Mus musculus (Mouse): Pnpla2, Patatin-like phospholipase domain-containing protein 2 (Q8BJ56; experimental; PMID:35676490)
- Bos taurus (Bovine): PNPLA2, Patatin-like phospholipase domain-containing protein 2 (Q2KI18; by similarity)
- Rattus norvegicus (Rat): Pnpla2, Patatin-like phospholipase domain-containing protein 2 (P0C548; by similarity)

Literature: PMID:35676490
